Tumor-supportive effects of BMAT
Signaling Interplay between Bone Marrow Adipose Tissue and Multiple Myeloma cells. Carolyne Falank, et al. Front Endocrinol (Lausanne). 2016;7:67. PMC4911365, F3

Tumor-supportive effects of BMAT. Many factors from BMAT may induce MM tumor growth and disease progression. Lipids may serve as a fuel source for tumor cells, antigens to stimulate precursor disease initiation [i.e., monoclonal gammopathy of undefined significance (MGUS)], or inhibitors of the immune system. IGF-1 and insulin can accelerate tumor proliferation. IL-1 and IL-15 can have effects on immune cells and inflammatory molecules to support MM growth and immune evasion. Complex interactions between TNFα, IL-6, leptin, PAI-1, and MCP-1 can lead to osteoclast activation, thrombosis, and JAK/Stat/MAPk signaling to cause osteolysis, thrombosis and tumor cell migration, drug resistance, and proliferation. Glycolytic and pentose phosphate pathway enzyme upregulation, potentially found in high energy states, can also lead to melphalan resistance in MM cells.

Candidate Homo sapiens genes, from OCR of the figure and alias matching: IL6, STAT3, IGF1, IL15
